Pathway figure: Cardiovascular protection by SGLT2 inhibitors – Do anti-inflammatory mechanisms play a role?
Paper: Cardiovascular protection by SGLT2 inhibitors – Do anti-inflammatory mechanisms play a role?. Asmaa Elrakaybi, et al. Mol Metab. 2022 Oct;64:101549. PMC9352970, F2
Candidate Homo sapiens genes, from OCR of the figure and alias matching: VCAM1, ICAM1, TNF, MTOR, NLRP3
Candidate Mus musculus genes, from OCR of the figure and alias matching: Tnf, Mtor, Nlrp3

Caption: Inflammatory signalling pathways as potential targets of SGLT2 inhibitors. SGLT2 inhibitors supress the mitochondrial complex I eventually predisposing to the induction of AMPK/mTOR/autophagy signalling. Autophagy directly inhibits inflammasome activation, while it also attenuates NF-κB mediated release of several inflammatory cytokines together with NLRP3, an essential component of the inflammasome. Increased intracellular Ca2+, enhanced K+ efflux and lysosomal degradation can signal inflammasome assembly and activation. On that note, SGLT2 inhibitors reduce intracellular Ca2+ levels which can contribute to the inhibition of inflammasome activation and subsequent attenuation of IL-1β release. The overall reduction of inflammatory cytokines enhances M2 macrophage production and reduce their polarization to the pro-inflammatory M1 subtype, a process which was also directly modulated by SGLT2 inhibitors. These direct actions on inflammation can explain the CV benefits of SGLT2 inhibitors. Blue arrows, represent the normal signalling pathway; red arrows, represent decreased expression upon SGLT2 inhibitor treatment; green arrows, represent enhanced expression. ADP, adenosine diphosphate; AMP, adenosine monophosphate; AMPK, AMP-activated protein kinase; ASC, apoptosis-associated speck-like protein; ATP, adenosine triphosphate; CVD, cardiovascular disease; DAMP, damage-associated molecular patterns; ICAM-1, intercellular adhesion molecule-1; IL-1β, interleukin-1β; IL-6, interleukin-6; mTOR, mammalian target of rapamycin; NF-κB, nuclear factor-κB; NLRP3, nucleotide-binding domain, leucine-rich-containing family, pyrin domain-containing-3; PAMP, pathogen associated molecular patterns; SGLT2i, sodium glucose co-transporter 2 inhibitors; TNF, tumour necrosis factor; VCAM-1, vascular cell adhesion molecule-1.
